Organism: Homo sapiens
Source: HPMR, functional category of intercellular communication
Parent category: receptor

Members (17):
1. ADIPOR1, ADIPOR2, GPR107, GPR108, GPR137B, GPR137C, GPR155, GPR75, GPR89A, PAQR3, PAQR5, PAQR6, PAQR7, PAQR9, TM7SF3, TMEM181, WLS

Category: seven tm other